A lipid-related gene of Arabidopsis thaliana (LIPID MAPS Proteome Database).

EC Number: 1.6.5.9

Together, these records describe NDC1, NAD(P)H dehydrogenase C1 (Arabidopsis thaliana).